SNORA10 (Homo sapiens): relations recorded in Comparative Toxicogenomics Database

SNORA10 is affected by Lactic Acid [PMID 30851411]; benzo[a]pyrene [PMID 27901495]; cisplatin [PMID 27392435]; doxorubicin [PMID 29803840]; leflunomide [PMID 28988120]; sunitinib [PMID 31533062]; valproic acid [PMID 29154799].